Candidate Homo sapiens genes, from OCR of the figure and alias matching: YWHAZ, FGFR3, LAMA2, GRB2, FGFR4, PRKCI, CDH1, HRAS, TSC2, PPP2R3A, FGFR2, CCND1, PTEN, KDR

Caption: Interesting gene regulatory interactions with respect to PI3K-Akt signaling and Ras signaling pathway. PI3K-Akt signaling components are represented by oval shape. Genes involved in Ras signaling are represented by rectangular shape. Yellow color represent the perturbed genes involved in both signaling pathway. In this figure, we have shown the PI3K-Akt enriched genes in red color, while the genes enriched in Ras pathway are represented by rectangular shape. The yellow color represents the genes which undergoes perturbation experiments to obtain the gene-gene regulatory network. The edges with arrow signs represent the four fold increase in the expression of target/effected genes, while edges with dot represent the four fold down-regulation
Paper: An integrated approach to infer cross-talks between intracellular protein transport and signaling pathways. Kumar Parijat Tripathi, et al. BMC Bioinformatics. 2018;19(Suppl 2):58. PMC5850946, F5
Pathway figure: PI3K-Akt signaling and Ras signaling pathways
